Type: microRNA
Organism: Homo sapiens

Targets:
[this microRNA] represses the expression of CXCR4 by post transcriptional regulation. PMID 24170200, PMID 24141785

Regulator: hsa-miR-9-5p
Identifier: URS00004208C5_9606